Organism: Streptococcus pneumoniae (strain ATCC 700669 / Spain 23F-1)

Sub-pathway: L-isoleucine from 2-oxobutanoate
Step 2 of 4: Ketol-acid reductoisomerase (NADP(+)), gene ilvC (SPN23F04190), UniProt B8ZLL0, EC 1.1.1.86
  (2R)-2,3-dihydroxy-3-methylbutanoate + NADP(+) = (2S)-2-acetolactate + NADPH + H(+) [RHEA:22068]
  (2R,3R)-2,3-dihydroxy-3-methylpentanoate + NADP(+) = (S)-2-ethyl-2-hydroxy-3-oxobutanoate + NADPH + H(+) [RHEA:13493]
  Cofactors: Mg(2+)
  Function: Involved in the biosynthesis of branched-chain amino acids (BCAA). Catalyzes an alkyl-migration followed by a ketol-acid reduction of (S)-2-acetolactate (S2AL) to yield (R)-2,3-dihydroxy-isovalerate. In the isomerase reaction, S2AL is rearranged via a Mg-dependent methyl migration to produce 3-hydroxy-3-methyl-2-ketobutyrate (HMKB). In the reductase reaction, this 2-ketoacid undergoes a metal-dependent reduction by NADPH to yield (R)-2,3-dihydroxy-isovalerate.
  Evidence for the pathway: by sequence model
Step 3 of 4: Dihydroxy-acid dehydratase, gene ilvD (SPN23F21580), UniProt B8ZPQ2, EC 4.2.1.9
  (2R)-2,3-dihydroxy-3-methylbutanoate => 3-methyl-2-oxobutanoate + H2O [RHEA:24809]
  (2R,3R)-2,3-dihydroxy-3-methylpentanoate => (S)-3-methyl-2-oxopentanoate + H2O [RHEA:27694]
  Cofactors: [2Fe-2S] cluster, Mg(2+)
  Evidence for the pathway: by sequence model

Pathway: L-isoleucine biosynthesis (amino-acid biosynthesis) in Streptococcus pneumoniae (strain ATCC 700669 / Spain 23F-1).
